# Extrinsic allergic alveolitis
KEGG disease H00346
Also called: Hypersensitivity pneumonitis
Category: Immune system disease

Extrinsic allergic alveolitis (EAA), also known as hypersensitivity pneumonitis, is caused by repeated inhalation of mainly organic antigens by sensitized subjects. This induces a hypersensitivity response in the distal bronchioles and alveoli and subjects may present clinically with a variety of symptoms. EAA is caused by a wide variety of antigens including bacteria, organic materials, fungal spores, and chemicals. Of the various EAA syndromes, Farmer's lung and Bird fancier's disease are the commonest forms that have been studied. EAA is a complex dynamic clinical syndrome where clinical expression depends on the frequency and amount of contact with antigen and host susceptibility. The manifestations and symptoms can be complicated by self-regulatory measures performed by those affected individuals to reduce antigen exposure. There are many individuals with a positive antibody reaction who remain asymptomatic. EAA traditionally has been described as occurring in a state of acute, subacute, and chronic form.

## Drugs
- Prednisolone sodium phosphate
- Prednisone

## Classification
- Human diseases in ICD-11 classification > 12 Diseases of the respiratory system > Lung diseases due to external agents > Pneumonitis > CA70  Hypersensitivity pneumonitis due to organic dust

## Cross-references
- ICD-11: CA70
- MeSH: D000542
- MedlinePlus: 000109

## References
- Ismail T et al. Extrinsic allergic alveolitis. Respirology 11:262-8 (2006) PMID:16635083 [description, env_factor]
